A biochemical reaction

Equation
Mandelonitrile <=> Hydrogen cyanide + Benzaldehyde

Compounds
Benzaldehyde (C00261, C7H6O)
Mandelonitrile (C00561, C8H7NO)
Hydrogen cyanide (C01326, CHN)

Substrate-product pairs
Benzaldehyde / Mandelonitrile (RC00597)
Mandelonitrile / Hydrogen cyanide (RC00598)

Pathways
Cyanoamino acid metabolism (map00460)
Metabolic pathways (map01100)
Biosynthesis of secondary metabolites (map01110)

The reaction described above: mandelonitrile benzaldehyde-lyase (cyanide-forming)
KEGG reaction R01767

Enzymes
(R)-mandelonitrile lyase (EC 4.1.2.10)

Orthologs
(R)-mandelonitrile lyase (MDL3, K08248): Arabidopsis AT1G73050
(R)-mandelonitrile lyase (HNL, K20802): Arabidopsis MES5

Cross-references
RHEA: 18316
